MNXR106147: Resistance-Nodulation-Cell Division (RND)

Reaction: hydrogencarbonate [side 1] + S-glutathionyl-ethacrynic-acid [side 1] + leukotriene E4 [side 2] = hydrogencarbonate [side 2] + S-glutathionyl-ethacrynic-acid [side 2] + leukotriene E4 [side 1]
Mass and charge balanced. Transport between compartments.
Compounds:
- hydrogencarbonate (MNXM1094693; chebi:17544), CHO3, charge -1, SMILES [H]OC(=O)[O-]
- S-glutathionyl-ethacrynic-acid (MNXM162248; biggM:HC02201), C23H27Cl2N3O9S, charge 0, SMILES C=C(CC)C(=O)C1=C(Cl)C(Cl)=C(OCC(=O)SC[C@H](NC(=O)CC[C@H](N)C(=O)O)C(=O)NCC(=O)O)C=C1
- leukotriene E4 (MNXM162503; chebi:57462), C23H36NO5S, charge -1, SMILES CCCCC/C=C\C/C=C\C=C\C=C\[C@@H](SC[C@H]([NH3+])C(=O)[O-])[C@@H](O)CCCC(=O)[O-]
EC numbers: 2.A.60.1.5

The same reaction in each source database:
- BiGG r2250 (Resistance-Nodulation-Cell Division (RND)): Bicarbonate [extracellular] + Leukotriene E4 cytosol [cytosol] + S-glutathionyl-ethacrynic-acid [extracellular] = Bicarbonate [cytosol] + Leukotriene E4 cytosol [extracellular] + S-glutathionyl-ethacrynic-acid [cytosol]
